LAX1 (Homo sapiens): relations recorded in PhosphoSitePlus

LAX1 has its phosphorylation controlled by LCK [PMID 12359715, 19605366, 19690332, 19901323, 21394647, 23874979]; SYK [PMID 12359715, 19605366, 19690332, 19901323, 21394647, 23874979].